Biosynthesis of bicyclomycin in Streptomyces cinnamoneus

Organism: Streptomyces cinnamoneus (NCBI taxon 53446)
Biosynthetic class: other, trna-derived
Locus: PKFQ01000001.1, positions 5989046-5998011. Evidence linking the locus to the compound: Enzymatic assays; Heterologous expression
Annotation: completeness complete, quality questionable.

Compounds
- bicyclomycin: also called bicozamycin, aizumycin; C12H18N2O7, 302.1114 Da; moieties 2,5-diketopiperazine (cyclodipeptide synthase derived); SMILES [H][C@](O)([C@@](C)(O)CO)[C@@]12NC(=O)[C@@](O)(NC1=O)C(=C)CCO2; bioactivity: anti-Gram-negative; database ids pubchem:70685091, npatlas:NPA09159

Operon: bcmT

Genes, in cluster order
- bcmG (CYQ11_26520, PPT15944.1): 2OG-Fe(II) oxygenase. predicted role: biosynthetic, additional; domains 2OG-FeII_Oxy
- bcmF (CYQ11_26525, PPT15945.1): 2OG-Fe(II) oxygenase. predicted role: biosynthetic, additional; domains 2OG-FeII_Oxy
- bcmE (CYQ11_26530, PPT16816.1): 2OG-Fe(II) oxygenase. predicted role: biosynthetic, additional; domains 2OG-FeII_Oxy
- bcmD (CYQ11_26535, PPT15946.1): cytochrome P450. predicted role: biosynthetic, additional; domains p450
- bcmC (CYQ11_26540, PPT15947.1): 2OG-Fe(II) oxygenase. predicted role: biosynthetic, additional; domains 2OG-FeII_Oxy
- bcmB (CYQ11_26545, PPT16817.1): isopenicillin N synthase family oxygenase. predicted role: biosynthetic, additional; domains 2OG-FeII_Oxy
- bcmA (CYQ11_26550, PPT15948.1): tRNA-dependent cyclodipeptide synthase. predicted role: biosynthetic; domains CDPS
- bcmT (CYQ11_26555, PPT15949.1): MFS transporter. predicted role: transport

References: PMID 29053243, PMID 29500259, PMID 8466900